MNXR173930: 6beta-hydroxylase

Reaction: NAD(P) + 6beta-hydroxylithocholate + H2O = NAD(P)H + O2 + lithocholate
Not balanced or not checked.
EC numbers: 1.14.13.94 (Transferred entry: 1.14.14.138)

The same reaction in each source database:
- ModelSEED rxn17110 (6beta-hydroxylase; 1.14.13.94-RXN.c; CYP3A10; cytochrome P450 3A10/lithocholic acid 6beta-hydroxylase; lithocholate 6beta-hydroxylase; lithocholate 6beta-monooxygenase; lithocholate,NADPH:oxygen oxidoreductase (6beta-hydroxylating)): O2 + H+ + Lithocholate + NADH-P-OR-NOP = H2O + Murideoxycholic acid + NAD-P-OR-NOP
